UBP15 (SGD:S000004920)
Organism: Saccharomyces cerevisiae S288C
Type: Gene Ontology causal activity model

Annotated activities:
- UBP15 has cysteine-type deubiquitinase activity; input CLB5 [PMID 25877870]
- UBP15 has cysteine-type deubiquitinase activity [PMID 21665945]
- UBP15 has cysteine-type deubiquitinase activity; input PEX5 [PMID 21665945]
- UBP15 acts in free ubiquitin chain depolymerization [PMID 21665945]
- UBP15 acts in protein deubiquitination (input PEX5) [PMID 21665945]
- UBP15 acts in protein deubiquitination (input CLB5) [PMID 25877870]
Other statements:
- UBP15 (located in cytoplasm) [PMID 14562095]
- UBP15 (located in cytosol) [PMID 21665945]
- UBP15 (located in endoplasmic reticulum) [PMID 26928762]
- UBP15 (located in peroxisome) [PMID 21665945]